lead acetate
Macaca fascicularis, Comparative Toxicogenomics Database, MeSH C008261

Lead acetate results in decreased expression of mRNA:
- AP2M1, ARHGDIA, CAPN3, CLTC, DNM2, DRD1, GDI2, GNB1, HTR1B, IQGAP1, KCNJ4, OPRD1, OPRM1, RAB32, RAB5A, RAB5C (PMID 21891863)

Lead acetate results in increased expression of mRNA:
- CALM3, HMOX2, NR4A3, PLA2G2A, SDHA, STX7 (PMID 21891863)
- SP1 (PMID 23973560)

Lead acetate results in decreased expression of protein:
- DNMT1, DNMT3A, MECP2 (PMID 21891863)

Lead acetate results in increased expression of protein:
- APP (PMID 21891863)
- CDK5 (PMID 23973560)

Interactions in context:
- lead acetate results in decreased expression of and results in increased cleavage of CDK5R1 protein (PMID 23973560)
- lead acetate results in increased expression of and results in increased phosphorylation of MAPT protein (PMID 23973560)

Effects on cell and tissue processes:
- lead acetate results in decreased histone H3-K4 dimethylation, in Brain (PMID 21891863)
- lead acetate results in decreased histone H3-K9 acetylation, in Brain (PMID 21891863)
- lead acetate results in decreased histone H4-K12 acetylation, in Brain (PMID 21891863)
- lead acetate results in decreased histone H4-K8 acetylation, in Brain (PMID 21891863)
- lead acetate results in increased protein serine/threonine phosphatase activity, in Cerebral Cortex (PMID 23973560)
